MNXR178485: RXN0-6459.c

Reaction: CPLX0-7721 (MNXM507149) + DCUS-MONOMER (MNXM507568) = DCUR-MONOMER (MNXM507567) + PHOSPHO-DCUS-MONOMER (MNXM680524)
Not balanced or not checked.

The same reaction in each source database:
- ModelSEED rxn28747 (RXN0-6459.c): DCUR-MONOMER + PHOSPHO-DCUS-MONOMER = CPLX0-7721 + DCUS-MONOMER
